Pathway figure: Estrogen promotes innate immune evasion of Candida albicans through inactivation of the alternative complement system
Paper: Estrogen promotes innate immune evasion of Candida albicans through inactivation of the alternative complement system. Pizga Kumwenda, et al. Cell Rep. 2022 Jan 4;38(1):110183. PMC8755443, F6
Candidate Homo sapiens genes, from OCR of the figure and alias matching: C3, ERVK-3, GPD2, BCR, BCRP1, NFKB1, PA2G4

Caption: Proposed mechanism of estrogen-induced innate immune evasionUnder standard laboratory conditions the C3 is deposited on the surface of C. albicans, resulting in effective phagocytosis. However, in the presence of estrogen the NADPH activity of Ebp1 is reduced, resulting in derepression (through an as yet to be identified signaling pathway) and surface localization of Gpd2. Gpd2 recruits Factor H to the fungal cell surface, preventing the formation of the C3 convertase and disposition of C3 on the fungal cell surface. Reduced opsonization results in innate immune evasion and insufficient clearance of C. albicans, promoting fungal pathogenicity.
